Transport, Outer Membrane in Escherichia coli W
Subsystem of iECW_1372, a genome-scale metabolic model of Escherichia coli W. It holds 46 reactions and 26 genes.

- 1,4-alpha-D-glucan [extracellular space] => 1,4-alpha-D-glucan [periplasm]. 1,4-alpha-D-glucan transport via diffusion (extracellular to periplasm) irreversible (EC 2.4.1.161), encoded by lamB [ECW_m4400]. MetaNetX MNXR94694.
- N-Acetylneuraminate [extracellular space] <=> N-Acetylneuraminate [periplasm]. N-acetylneuraminate transport via diffusion (extracellular to periplasm), encoded by nanC [ECW_m4668] or ompF [ECW_m1039] or ompC [ECW_m2416]. Rhea 28994, 28993; MetaNetX MNXR95292.
- Adenosine [extracellular space] <=> Adenosine [periplasm]. Adenosine transport via diffusion (extracellular to periplasm), encoded by tsx [ECW_m0480]. MetaNetX MNXR95460.
- Adenosylcobalamin [extracellular space] + H+ [periplasm] => Adenosylcobalamin [periplasm] + H+ [cytosol]. Adenosylcobalimin transport via ton system (extermal), encoded by btuB [ECW_m4324] and (tonB [ECW_m1344] and exbD [ECW_m3277] and exbB [ECW_m3278]). MetaNetX MNXR95472.
- Cobinamide [extracellular space] + H+ [periplasm] => Cobinamide [periplasm] + H+ [cytosol]. Cobinamide transport via ton system (extermal), encoded by btuB [ECW_m4324] and (tonB [ECW_m1344] and exbD [ECW_m3277] and exbB [ECW_m3278]). MetaNetX MNXR96468.
- Cob(I)alamin [extracellular space] + H+ [periplasm] => Cob(I)alamin [periplasm] + H+ [cytosol]. Cob(1)alamin transport via ton system (extermal), encoded by btuB [ECW_m4324] and (tonB [ECW_m1344] and exbD [ECW_m3277] and exbB [ECW_m3278]). MetaNetX MNXR96472.
- Chloramphenicol [periplasm] + H+ [periplasm] => Chloramphenicol [extracellular space] + H+ [cytosol]. Chloramphenicol transport via TolC system, encoded by (acrA [ECW_m0535] and mdtF [ECW_m3776] and tolC [ECW_m3301]) or (acrA [ECW_m0535] and acrD [ECW_m2689] and tolC [ECW_m3301]). MetaNetX MNXR96809.
- Cu+ [cytosol] + H+ [extracellular space] => Cu+ [extracellular space] + H+ [cytosol]. Copper transport out via proton antiport, encoded by cusC [ECW_m0624] and cusF [ECW_m0625] and cusB [ECW_m0626] and cusA [ECW_m0627]. MetaNetX MNXR96953.
- Coprogen [extracellular space] + H+ [periplasm] => Coprogen [periplasm] + H+ [cytosol]. Coprogen transport via ton system (extracellular), encoded by fhuE [ECW_m1210] and (tonB [ECW_m1344] and exbD [ECW_m3277] and exbB [ECW_m3278]). MetaNetX MNXR96875.
- Aerobactin minus Fe3 [periplasm] + H+ [periplasm] => Aerobactin minus Fe3 [extracellular space] + H+ [cytosol]. Aerobactin secretion (to extracellular), no gene assigned. MetaNetX MNXR95929.
- Deoxyadenosine [extracellular space] <=> Deoxyadenosine [periplasm]. Deoxyadenosine transport via diffusion (extracellular to periplasm), encoded by tsx [ECW_m0480]. MetaNetX MNXR97081.
- Aerobactin [extracellular space] + H+ [periplasm] => Aerobactin [periplasm] + H+ [cytosol]. Aerobactin transport via ton system (extracellular), no gene assigned. MetaNetX MNXR95930.
- Deoxycytidine [extracellular space] <=> Deoxycytidine [periplasm]. Deoxycytidine transport via diffusion (extracellular to periplasm), encoded by tsx [ECW_m0480]. MetaNetX MNXR97208.
- Dodecanoate (n-C12:0) [extracellular space] => Dodecanoate (n-C12:0) [periplasm]. Fatty acid (dodecanoate) transport via facilitated irreversible diffusion (extracellular to periplasm), encoded by fadL [ECW_m2532]. MetaNetX MNXR97211.
- Doxorubicin [periplasm] + H+ [periplasm] => Doxorubicin [extracellular space] + H+ [cytosol]. Doxorubicin transport via TolC system, encoded by (acrA [ECW_m0535] and mdtF [ECW_m3776] and tolC [ECW_m3301]) or (acrA [ECW_m0535] and acrD [ECW_m2689] and tolC [ECW_m3301]). MetaNetX MNXR97761.
- Deoxyuridine [extracellular space] <=> Deoxyuridine [periplasm]. Deoxyuridine transport via diffusion (extracellular to periplasm), encoded by tsx [ECW_m0480]. MetaNetX MNXR97819.
- Ferric 2,3-dihydroxybenzoylserine [extracellular space] + H+ [periplasm] => Ferric 2,3-dihydroxybenzoylserine [periplasm] + H+ [cytosol]. Ferric 2,3-dihydroxybenzoylserine transport via ton system (extracellular), encoded by (fiu [ECW_m0861] and (tonB [ECW_m1344] and exbD [ECW_m3277] and exbB [ECW_m3278])) or (cirA [ECW_m2356] and (tonB [ECW_m1344] and exbD [ECW_m3277] and exbB [ECW_m3278])). MetaNetX MNXR99512.
- Fe(III)hydroxamate [extracellular space] + H+ [periplasm] => Fe(III)hydroxamate [periplasm] + H+ [cytosol]. Fe(III)hydroxamine transport via ton system (extracellular), encoded by fhuA [ECW_m0147] and (tonB [ECW_m1344] and exbD [ECW_m3277] and exbB [ECW_m3278]). MetaNetX MNXR99521.
- Fusidic acid [periplasm] + H+ [periplasm] => Fusidic acid [extracellular space] + H+ [cytosol]. Fusidic acid transport via TolC system, encoded by (acrA [ECW_m0535] and mdtF [ECW_m3776] and tolC [ECW_m3301]) or (acrA [ECW_m0535] and acrD [ECW_m2689] and tolC [ECW_m3301]). MetaNetX MNXR99718.
- Ferrichrome [extracellular space] + H+ [periplasm] => Ferrichrome [periplasm] + H+ [cytosol]. Ferrichrome transport via ton system (extracellular), encoded by fhuA [ECW_m0147] and (tonB [ECW_m1344] and exbD [ECW_m3277] and exbB [ECW_m3278]). MetaNetX MNXR99537.
- Fe-enterobactin [extracellular space] + H+ [periplasm] => Fe-enterobactin [periplasm] + H+ [cytosol]. Fe-enterobactin transport via ton system (extracellular), encoded by fepA [ECW_m0638] and (tonB [ECW_m1344] and exbD [ECW_m3277] and exbB [ECW_m3278]). MetaNetX MNXR99549.
- D-Glucose [extracellular space] => D-Glucose [periplasm]. Glucose transport via diffusion (extracellular to periplasm), encoded by lamB [ECW_m4400]. MetaNetX MNXR100188.
- Generic ferrioxamine-Fe-III [extracellular space] + H+ [periplasm] => Generic ferrioxamine-Fe-III [periplasm] + H+ [cytosol]. Ferroxamine transport via ton system (extracellular), encoded by fhuA [ECW_m0147] and (tonB [ECW_m1344] and exbD [ECW_m3277] and exbB [ECW_m3278]). MetaNetX MNXR143102.
- Guanine [extracellular space] <=> Guanine [periplasm]. Guanine transport via diffusion (extracellular to periplasm), encoded by tsx [ECW_m0480]. MetaNetX MNXR100465.
- Hexadecanoate (n-C16:0) [extracellular space] => Hexadecanoate (n-C16:0) [periplasm]. Hexadecanoate transport via facilitated irreversible diffusion (extracellular to periplasm), encoded by fadL [ECW_m2532]. Rhea 45257, 45256; MetaNetX MNXR99101.
- Hexadecenoate (n-C16:1) [extracellular space] => Hexadecenoate (n-C16:1) [periplasm]. Hexadecenoate transport via facilitated irreversible diffusion (extracellular to periplasm), encoded by fadL [ECW_m2532]. MetaNetX MNXR99102.
- Inosine [extracellular space] <=> Inosine [periplasm]. Inosine transport via diffusion (extracellular to periplasm), encoded by tsx [ECW_m0480]. MetaNetX MNXR100849.
- H+ [periplasm] + Minocycline [periplasm] => H+ [cytosol] + Minocycline [extracellular space]. Minocycline transport via TolC system, encoded by (acrA [ECW_m0535] and mdtF [ECW_m3776] and tolC [ECW_m3301]) or (acrA [ECW_m0535] and acrD [ECW_m2689] and tolC [ECW_m3301]). MetaNetX MNXR101583.
- Myo-Inositol hexakisphosphate [extracellular space] => Myo-Inositol hexakisphosphate [periplasm]. Myo-inositol phosphate transport via diffusion (extracellular to periplasm), no gene assigned. MetaNetX MNXR101585.
- Maltohexaose [extracellular space] => Maltohexaose [periplasm]. Maltohexaose transport via diffusion (extracellular to periplasm) irreversible, encoded by lamB [ECW_m4400]. MetaNetX MNXR101354.
- Maltopentaose [extracellular space] => Maltopentaose [periplasm]. MaltopentaoseMaltotriose transport via diffusion (extracellular to periplasm) irreversible, encoded by lamB [ECW_m4400]. MetaNetX MNXR101356.
- Maltotriose [extracellular space] => Maltotriose [periplasm]. Maltotriose transport via diffusion (extracellular to periplasm) irreversible, encoded by lamB [ECW_m4400]. MetaNetX MNXR101359.
- Maltotetraose [extracellular space] => Maltotetraose [periplasm]. MaltotetraoseMaltotriose transport via diffusion (extracellular to periplasm) irreversible, encoded by lamB [ECW_m4400]. MetaNetX MNXR101361.
- Octadecanoate (n-C18:0) [extracellular space] => Octadecanoate (n-C18:0) [periplasm]. Octadecanoate transport via facilitated irreversible diffusion (extracellular to periplasm), encoded by fadL [ECW_m2532]. Rhea 39807, 39808; MetaNetX MNXR99109.
- Octadecenoate (n-C18:1) [extracellular space] => Octadecenoate (n-C18:1) [periplasm]. Octadecenoate (n-C18:1) transport via facilitated irreversible diffusion (extracellular to periplasm), encoded by fadL [ECW_m2532]. Rhea 33658, 33655; MetaNetX MNXR99110.
- Maltose [extracellular space] => Maltose [periplasm]. MaltoseMaltotriose transport via diffusion (extracellular to periplasm) irreversible, encoded by lamB [ECW_m4400]. Rhea 33173, 33172; MetaNetX MNXR101364.
- Protoheme [periplasm] => Protoheme [extracellular space]. Protoheme transport irreversible out via diffusion (periplasm to extracellular), no gene assigned. MetaNetX MNXR102625.
- Tetradecanoate (n-C14:0) [extracellular space] => Tetradecanoate (n-C14:0) [periplasm]. Tetradecanoate transport via facilitated irreversible diffusion (extracellular to periplasm), encoded by fadL [ECW_m2532]. MetaNetX MNXR99092.
- Tetradecenoate (n-C14:1) [extracellular space] => Tetradecenoate (n-C14:1) [periplasm]. Tetradecenoate transport via facilitated irreversible diffusion (extracellular to periplasm), encoded by fadL [ECW_m2532]. MetaNetX MNXR99096.
- H+ [periplasm] + Tetracycline [periplasm] => H+ [cytosol] + Tetracycline [extracellular space]. Tetracycline transport via TolC system, encoded by (acrA [ECW_m0535] and mdtF [ECW_m3776] and tolC [ECW_m3301]) or (acrA [ECW_m0535] and acrD [ECW_m2689] and tolC [ECW_m3301]). MetaNetX MNXR104977.
- Uridine [extracellular space] <=> Uridine [periplasm]. Uridine transport via diffusion (extracellular to periplasm), encoded by tsx [ECW_m0480]. MetaNetX MNXR105165.
- 4-Hydroxyphenylacetate [extracellular space] <=> 4-Hydroxyphenylacetate [periplasm]. 4-hydroxyphenylacetate transport via diffusion (extracellular to periplasm), encoded by ariR [ECW_m1249] or ydgJ [ECW_m1790] or mak [ECW_m0464]. MetaNetX MNXR95054.
- Novobiocin [extracellular space] <=> Novobiocin [periplasm]. Novobiocin transport via diffusion (extracellular to periplasm), spontaneous (no gene). Rhea 35178, 35176; MetaNetX MNXR102008.
- H+ [periplasm] + Novobiocin [periplasm] => H+ [cytosol] + Novobiocin [extracellular space]. Novobiocin transport via TolC system, encoded by (acrA [ECW_m0535] and mdtF [ECW_m3776] and tolC [ECW_m3301]) or (acrA [ECW_m0535] and acrD [ECW_m2689] and tolC [ECW_m3301]). MetaNetX MNXR102009.
- Rifampin [extracellular space] <=> Rifampin [periplasm]. Rifampin transport via diffusion (extracellular to periplasm), spontaneous (no gene). Rhea 35234, 35231; MetaNetX MNXR104014.
- H+ [periplasm] + Rifampin [periplasm] => H+ [cytosol] + Rifampin [extracellular space]. Rifampin transport via TolC system, encoded by (acrA [ECW_m0535] and mdtF [ECW_m3776] and tolC [ECW_m3301]) or (acrA [ECW_m0535] and acrD [ECW_m2689] and tolC [ECW_m3301]). MetaNetX MNXR104015.